Mechanism of action of dioscin against pancreatic cancer
Potent effects of dioscin against pancreatic cancer via miR‐149‐3P‐mediated inhibition of the Akt1 signalling pathway. Lingling Si, et al. Br J Pharmacol. 2017 Apr;174(7):553-568. PMC5345629, F9

Diagram of the mechanism of action of dioscin against pancreatic cancer. Dioscin decreased the expression level of Akt1 by up‐regulating miR‐149‐3P to cause cell apoptosis.

Possible Homo sapiens genes, matched automatically to the figure's text: BCL2, APAF1, PARP12, PARP9, AKT1, PARP14, PARP11, BAX, PARP2, TIPARP, TNKS, PARP10, PARP16, PARP6, PARP4, PARP3, PARP15, TNKS2, PARP8, PARP1
